Compound: Pyrvinium
KEGG compound C07412

[Properties]
Formula: C26H28N3
Exact mass: 382.2283
Mol weight: 382.52

[Classification]
Anatomical Therapeutic Chemical (ATC) classification > P ANTIPARASITIC PRODUCTS, INSECTICIDES AND REPELLENTS > P02 ANTHELMINTICS > P02C ANTINEMATODAL AGENTS > P02CX Other antinematodals > P02CX01 Pyrvinium
Risk category of Japanese OTC drugs > Second-class OTC drugs > Inorganic and organic chemicals > Pyrvinium pamoate

[Comment]
ATC code: P02CX01
Drug group: DG01027

[Cross-references]
CAS: 7187-62-4
PubChem: 9616
ChEBI: 8687
J-GLOBAL: J257.477B
